chloramine
Rattus norvegicus, Comparative Toxicogenomics Database, MeSH C030816

Chloramine affects the activity of protein:
- Xdh (PMID 19527742)

Interactions in context:
- Dithiothreitol inhibits the reaction [chloramine affects the activity of XDH protein] (PMID 19527742)
- Methionine inhibits the reaction [chloramine affects the activity of XDH protein] (PMID 19527742)
